# gamma-Glutamyltransferase Deficiency (SMP0000183, PW000110)

Organism: Homo sapiens
Category: Metabolite Pathway / Disease

## Summary
Gamma-Glutamyltransferase Deficiency is an autosomal recessive disorder caused by a mutation in the GGT1 gene which codes for gamma-glutamyltranspeptidase 1. A deficiency in this enzyme results in accumulation of L-cysteine, gamma-glutamylcysteine, and glutathione in urine. Symptoms, which present at birth, include tall stature, psychosis, and mental retardation.

## Proteins
Caspase-7 (CASP7, P55210); Glutathione synthetase (GSS, P48637); 5-oxoprolinase (OPLAH, O14841); Gamma-glutamyltransferase 6 (GGT6, Q6P531); Glutamate--cysteine ligase regulatory subunit (GCLM, P48507); Glutamate--cysteine ligase catalytic subunit (GCLC, P48506); Gamma-glutamylcyclotransferase (GGCT, O75223); Aminopeptidase N (ANPEP, P15144); Glutathione reductase, mitochondrial (GSR, P00390); Glutathione S-transferase omega-2 (GSTO2, Q9H4Y5); Glutathione peroxidase 1 (GPX1, P07203)

## Metabolites
(5-L-Glutamyl)-L-amino acid; Adenosine diphosphate; Adenosine triphosphate; Bromomethane; Cysteinylglycine; Glutathione; Glycine; Hydrogen bromide; Hydrogen peroxide; L-Cysteine; L-Glutamic acid; L-amino acid; Methyl-S-Cysteinylglycine; Methyl-S-cystein; NADP; NADPH; Oxidized glutathione; Phosphoric acid; Pyroglutamic acid; S-(methyl)glutathione; Water; γ-Glutamylcysteine

## Steps
1. Transport: Glutathione [Mitochondrion] => Glutathione [Cytoplasm]
2. Hydrogen peroxide + 2 Glutathione => 2 Water + Oxidized glutathione; catalysed by Glutathione peroxidase 1 (GPX1); EC 1.11.1.9; in Cytoplasm
3. Oxidized glutathione + NADPH <=> 2 Glutathione + NADP; catalysed by Glutathione reductase, mitochondrial (GSR); EC 1.8.1.7; in Mitochondrion
4. Glutathione + Bromomethane => S-(methyl)glutathione + Hydrogen bromide; catalysed by Glutathione S-transferase omega-2 (GSTO2); in Cytosol
5. S-(methyl)glutathione + Water => Methyl-S-Cysteinylglycine + L-Glutamic acid; catalysed by Gamma-glutamyltransferase 6 (GGT6); in Cytosol
6. Methyl-S-Cysteinylglycine + Water => Methyl-S-cystein + Glycine; catalysed by Caspase-7 (CASP7), Aminopeptidase N (ANPEP); EC 3.4.11.2; in Cytosol
7. Glycine + Adenosine triphosphate + γ-Glutamylcysteine => Adenosine diphosphate + Phosphoric acid + Glutathione; catalysed by Glutathione synthetase (GSS); EC 6.3.2.3; in Cytoplasm
8. Glutathione + L-amino acid => Cysteinylglycine + (5-L-Glutamyl)-L-amino acid; catalysed by Gamma-glutamyltransferase 6 (GGT6); in Cell Membrane
9. (5-L-Glutamyl)-L-amino acid => L-amino acid + Pyroglutamic acid; catalysed by Gamma-glutamylcyclotransferase (GGCT); EC 2.3.2.4; in Cytosol
10. Adenosine triphosphate + Pyroglutamic acid + 2 Water => Adenosine diphosphate + Phosphoric acid + L-Glutamic acid; catalysed by 5-oxoprolinase (OPLAH); EC 3.5.2.9; in Cytosol
11. Cysteinylglycine + Water => L-Cysteine + Glycine; catalysed by Aminopeptidase N (ANPEP), Caspase-7 (CASP7); EC 3.4.11.2; in Cytosol
12. L-Cysteine + Adenosine triphosphate + L-Glutamic acid => Adenosine diphosphate + Phosphoric acid + γ-Glutamylcysteine; catalysed by Glutamate--cysteine ligase (GCLM, GCLC); EC 6.3.2.2; in Cytosol
13. γ-Glutamylcysteine => L-Cysteine + Pyroglutamic acid; catalysed by Gamma-glutamylcyclotransferase (GGCT); EC 2.3.2.4; in Cytosol

## Linked pathways
Cysteine Metabolism (SMP0000013) via L-Cysteine; Taurine and Hypotaurine Metabolism (SMP0000021) via L-Cysteine; Glutamate Metabolism (SMP0000072) via L-Glutamic acid

## References
PMID 7623451, PMID 238530, PMID 11003618, PMID 22995213, PMID 9875551, PMID 3890714, PMID 18796312, PMID 3053703, PMID 23206830, PMID 7646467, PMID 19672693, PMID 14702039, PMID 15489334, PMID 18357469